Cacnb2 (MGI:MGI:894644)
GO-CAM causal activity model. Organism: Mus musculus.

Annotated activities:
- Cacnb2 has high voltage-gated calcium channel activity [PMID 10494839]
- Cacnb2 acts causally upstream of or within visual perception [PMID 11980879]
- Cacnb2 acts causally upstream of or within chemical synaptic transmission (occurs in retina inner plexiform layer) [PMID 11980879]
- Cacnb2 has protein binding; input Cacna1b [PMID 10328888]
- Cacnb2 has protein binding; occurs in heart [PMID 20877009]
- Cacnb2 has protein binding; input Cacna1a [PMID 10328888]
- Cacnb2 has protein binding; input Cacna1c [PMID 16787652]
Other statements:
- Cacnb2 (part of voltage-gated calcium channel complex) [PMID 10328888]